Relations of Homo sapiens SPRN in Comparative Toxicogenomics Database, through Pathway Commons
This database curates links between chemicals and genes. Its gene-to-gene pairs are inferred by rule, often only because both genes are linked to the same chemical, so the cited papers may not show a direct effect.

SPRN is affected by Arsenic [PMID 18414638]; CGP 52608 [PMID 28238834]; Delta(9)-tetrahydrocannabinol [PMID 29691375]; N(alpha)-methyl-L-tryptophan [PMID 31054353]; N-Nitrosopyrrolidine [PMID 32234424]; O-methyleugenol [PMID 32234424]; acrylamide [PMID 32763439]; aflatoxin B1 [PMID 27153756]; aldehyde [PMID 25014914]; aristolochic acid A [PMID 33212167]; benzo[a]pyrene [PMID 32234424]; caffeine [PMID 35688186]; cobalt dichloride [PMID 19376846]; iron dichloride [PMID 35984750]; lead(0) [PMID 28903495]; valproic acid [PMID 23179753].
SPRN is in a complex with RORA.